EC 4.2.1.84: nitrile hydratase (BRENDA) (part 7 of 13)
Reaction: an aliphatic amide = A nitrile + H2O

KM (continued):
- 113.2 mM for 5-cyanovaleramide (pH 7.4, 35°C, mutant enzyme W72Y); Rhodococcus rhodochrous [Cheng 2018b]
- 12.2 mM for Chloroacetonitrile (pH 7.0, 20ºC, H-NHase); Rhodococcus rhodochrous [Nagasawa 1991, Wieser 1998]
- 12.39 mM for thiacloprid (pH 7.5, 30°C); Sinorhizobium meliloti [Sun 2016b]
- 12.5 mM for acetonitrile (pH 7, 25ºC); Rhodococcus sp. [Kaakeh 1991]
- 127.6 mM for 5-cyanovaleramide (pH 7.4, 35°C, mutant enzyme Y68T); Rhodococcus rhodochrous [Cheng 2018b]
- 13.2 mM for 5-cyanovaleramide (pH 7.4, 35°C, wild-type enzyme); Rhodococcus rhodochrous [Cheng 2018b]
- 14 mM for acrylonitrile (pH 7, 37°C); Rhodococcus sp. [Hjort 1990]
- 14.3 mM for Propionitrile (pH 7, 25ºC); Rhodococcus sp. [Kaakeh 1991]
- 14.81 mM for Benzonitrile (pH 7.5, 30°C); Sinorhizobium meliloti [Sun 2016b]
- 15 mM for Toyocamycin (pH 65, temperature not specified in the publication, recombinant monomeric alpha enzyme); Streptomyces rimosus [Nelp 2014]
- 15.3 mM for n-valeronitrile (pH 6.7, 0°C, recombinant mutant betaE56Q); Pseudomonas putida [Brodkin 2011]
- 156 mM for Cyanovaleramide (R312 strain); Brevibacterium sp. [Moreau 1993]
- 16 mM for Methacrylonitrile (pH 7.2, 25ºC); Pseudomonas putida [Payne 1997]
- 16.6 mM for acrylonitrile (pH 7, 25ºC); Rhodococcus sp. [Kaakeh 1991]
- 16.7 mM for acrylonitrile (pH 7, 20ºC); Brevibacterium sp. [Nagasawa 1986]
- 167 mM for 3-Cyanopyridine (in 0.1 M potassium phosphate buffer, pH 8.0, at 40°C); Rhodococcus rhodochrous [Prasad 2009]
- 17 mM for acrylonitrile (pH 7.2, 28ºC, L-NHase); Brevibacterium sp. [Kopf 1996]
- 17.3 mM for 3-Cyanopyridine (EupergitC-immobilized NHase, at 50°C); Aeribacillus pallidus [Chiyanzu 2010]
- 17.91 mM for indole-3-acetonitrile (pH 7.5, 30°C); Sinorhizobium meliloti [Sun 2016b]
- 179 mM for acrylonitrile (pH 7.0, 25°C, alpha-subunit mutant enzyme H81A); Comamonas testosteroni [Martinez 2015]
- 18 mM for Benzonitrile (pH 7.0, 25°C); Monosiga brevicollis [Martinez 2017]
- 18.5 mM for 4-cyanopyridine (pH 7.0, 20ºC, H-NHase); Rhodococcus rhodochrous [Nagasawa 1991, Wieser 1998]
- 187 mM for acrylonitrile (pH 7.0, 25°C, alpha-subunit mutant enzyme H80A); Comamonas testosteroni [Martinez 2015]
- 2.3 mM for 4-cyanobenzamide (pH 7.4, 35°C, wild-type enzyme); Rhodococcus rhodochrous [Cheng 2018b]
- 2.3 mM for Methacrylonitrile (pH 7.6, 25°C, recombinant mutant alphaY114T); Pseudonocardia thermophila [Miyanaga 2004]
- 2.33 mM for n-valeronitrile (pH 7.0, 20ºC); Pseudomonas chlororaphis [Nagasawa 1987b]
- 2.5 mM for 2-cyanobenzamide (pH 7.4, 35°C, wild-type enzyme); Rhodococcus rhodochrous [Cheng 2018b]
- 2.5 mM for Cyanovaleric acid (pH 7.2, 28ºC, native enzyme); Comamonas testosteroni [Stevens 2003]
- 2.6 mM for Methacrylonitrile (mutant alphaQ90N, vmax: 57 micromol/min/mg); Rhodococcus sp. [Takarada 2006]
- 2.6 mM for Methacrylonitrile (pH 7.6, 25°C, recombinant mutant betaY68F); Pseudonocardia thermophila [Miyanaga 2004]
- 2.67 mM for acrylonitrile (pH 7.0, 20ºC, L-NHase); Rhodococcus rhodochrous [Wieser 1998]
- 2.7 mM for n-valeronitrile (pH 6.7, 0°C, recombinant mutant betaY215F); Pseudomonas putida [Brodkin 2011]
- 20.1 mM for n-valeronitrile (pH 6.7, 0°C, recombinant mutant betaH71N); Pseudomonas putida [Brodkin 2011]
- 20.7 mM for cyanoacetamide (pH 7.4, 35°C, wild-type enzyme); Rhodococcus rhodochrous [Cheng 2018b]
- 200 mM for 3-Cyanopyridine (pH 7.0, 20ºC, H-NHase); Rhodococcus rhodochrous [Nagasawa 1991, Wieser 1998]
- 204 mM for acrylonitrile (pH 7.0, 25°C, alpha-subunit mutant enzyme R157A); Comamonas testosteroni [Martinez 2015]
- 21 mM for Cyanovaleric acid (ACV2 mutant); Brevibacterium sp. [Moreau 1993]
- 21.2 mM for n-valeronitrile (pH 6.7, 0°C, recombinant mutant betaH71F); Pseudomonas putida [Brodkin 2011]
- 21.6 mM for Propionitrile (pH 7.4, 10°C); Microbacterium imperiale [Cantarella 2004]
- 21.7 mM for 2-Cyanopyridine (pH 7.0, 20ºC, H-NHase); Rhodococcus rhodochrous [Nagasawa 1991, Wieser 1998]
- 21.7 mM for n-butyronitrile (pH 7.0, 20ºC, H-NHase); Rhodococcus rhodochrous [Nagasawa 1991, Wieser 1998]
- 210 mM for acrylonitrile (pH 7.5, 25°C); Corynebacterium pseudodiphtheriticum [Li 1992]
- 213 mM for acrylonitrile (pH 7.0, 25°C, alpha-subunit mutant enzyme H80A/H81A); Comamonas testosteroni [Martinez 2015]
- 22.2 mM for Chloroacetonitrile (pH 7.0, 20ºC); Pseudomonas chlororaphis [Nagasawa 1987b]
- 232 mM for acrylonitrile (pH 7.0, 25°C, alpha-subunit mutant enzyme H80W/H81W); Comamonas testosteroni [Martinez 2015]
- 239 mM for acrylonitrile (pH 7.0, 25°C, alpha-subunit mutant enzyme R157K); Comamonas testosteroni [Martinez 2015]
- 25 mM for acetonitrile (pH 7, 30°C); Brevibacterium sp. [Bui 1984]
- 25 mM for Succinonitrile (pH 7, 20ºC); Brevibacterium sp. [Nagasawa 1986]
- 250 mM for acrylonitrile (pH 7.0, 25°C, wild-type enzyme); Comamonas testosteroni [Martinez 2015]
- 26.4 mM for n-valeronitrile (pH 6.7, 0°C, recombinant mutant betaH147N); Pseudomonas putida [Brodkin 2011]
- 28 mM for Cyanovaleric acid (R312 strain); Brevibacterium sp. [Moreau 1993]
- 28.6 mM for Benzonitrile (pH 7.0, 20ºC, H-NHase); Rhodococcus rhodochrous [Nagasawa 1991, Wieser 1998]
- 29.4 mM for Propionitrile (pH 7.0, 20ºC); Pseudomonas chlororaphis [Nagasawa 1987b]
- 3.06 mM for trans-4-Cyanocyclohexane-1-carboxylic acid; Corynebacterium sp. [Tani 1989]
- 3.2 mM for Cyanovaleric acid (pH 7.2, 28ºC, recombinant enzyme); Comamonas testosteroni [Stevens 2003]
- 3.6 mM for acrylonitrile (pH 7.6, 25°C, recombinant wild-type enzyme); Pseudonocardia thermophila [Miyanaga 2004]
- 3.6 mM for n-valeronitrile (pH 7, 20ºC); Brevibacterium sp. [Nagasawa 1986]
- 3.8 mM for Methacrylonitrile; Pseudomonas chlororaphis [Nagasawa 1987b]
- 30 mM for adiponitrile (R312 strain); Brevibacterium sp. [Moreau 1993]
- 30.3 mM for Chloroacetonitrile (pH 7, 20ºC); Brevibacterium sp. [Nagasawa 1986]
- 33.3 mM for Benzonitrile (pH 7, 25ºC); Rhodococcus sp. [Kaakeh 1991]
- 34.6 mM for acrylonitrile (pH 7.0, 20ºC); Pseudomonas chlororaphis [Nagasawa 1987b]
- 36.3 mM for 3-Cyanopyridine (25°C, pH not specified in the publication, beta-subunit mutant enzyme S189E); Pseudomonas putida [Xia 2018]
- 370 mM for Cyanovaleramide (ACV2 mutant); Brevibacterium sp. [Moreau 1993]
- 38 mM for adiponitrile (ACV2 mutant); Brevibacterium sp. [Moreau 1993]
- 38.2 mM for (S)-mandelonitrile (pH 7.4, 10°C, wild-type enzyme); Rhodococcus rhodochrous [Cheng 2018a]
- 4.5 mM for n-valeronitrile (pH 6.7, 0°C, recombinant mutant alphaE168Q); Pseudomonas putida [Brodkin 2011]
- 4.55 mM for Crotononitrile (pH 7.0, 20ºC, L-NHase); Rhodococcus rhodochrous [Wieser 1998]
- 4.7 mM for Methacrylonitrile (pH 7.6, 25°C, recombinant mutant alphaT109S); Pseudonocardia thermophila [Miyanaga 2004]
- 4.88 mM for Crotononitrile (pH 7.0, 20ºC, H-NHase); Rhodococcus rhodochrous [Nagasawa 1991, Wieser 1998]
- 41.9 mM for (S)-mandelonitrile (pH 7.4, 10°C, mutant enzyme F37H); Rhodococcus rhodochrous [Cheng 2018a]
- 43.8 mM for (R)-mandelonitrile (pH 7.4, 10°C, wild-type enzyme); Rhodococcus rhodochrous [Cheng 2018a]
- 45 mM for 4-Hydroxyphenylacetonitrile (suggestion from preliminary characterisation of nitrile hydratase activity in crude extracts); Sinapis alba, Sinapis arvensis [Agerbirk 2007]
- 48 mM for 3-Cyanopyridine (35°C, pH 6.5); Klebsiella oxytoca [Guo 2015]
- 5.3 mM for 2-Cyanopyridine (soluble NHase, at 50°C); Aeribacillus pallidus [Chiyanzu 2010]
- 5.4 mM for acetonitrile (+/- 0.3, 10 mM HEPES, pH 7.5, 37°C, Michaelis-Menten behavior at acetonitrile concentrations from 0.1 mM to 50 mM); Rhodococcus sp. [Okamoto 2007]
- 5.78 mM for acetonitrile (pH 7, 30°C); Arthrobacter sp. [Asano 1982]
- 50 mM for Propionitrile (ACV2 mutant); Brevibacterium sp. [Moreau 1993]
- 57 mM for pivalonitrile (pH 7, 25ºC); Rhodococcus sp. [Kaakeh 1991]
- 58 mM for acrylonitrile (pH 7.6, 25°C, recombinant mutant betaY68F); Pseudonocardia thermophila [Miyanaga 2004]
- 6 mM for Propionitrile (pH 7, 37°C); Rhodococcus sp. [Hjort 1990]
- 6.25 mM for Chloroacetonitrile (pH 7.0, 20ºC, L-NHase); Rhodococcus rhodochrous [Wieser 1998]
- 6.4 mM for acrylonitrile (+/- 0.3, 10 mM HEPES, pH 7.5, 37°C); Rhodococcus sp. [Okamoto 2007]
- 6.6 mM for n-valeronitrile (pH 6.7, 0°C, recombinant wild-type enzyme); Pseudomonas putida [Brodkin 2011]
- 6.76 mM for Methacrylonitrile (pH 7.0, 20ºC); Rhodococcus rhodochrous [Nagasawa 1991]
- 6.76 mM for Methacrylonitrile (pH 7.0, 20ºC, H-NHase); Rhodococcus rhodochrous [Wieser 1998]
- 62.9 mM for 3-Cyanopyridine (25°C, pH not specified in the publication, subunit-fused wild-type nitrile hydratase); Pseudomonas putida [Xia 2018]
- 64.9 mM for 3-Cyanopyridine (25°C, pH not specified in the publication, beta-subunit mutant enzyme T173Y); Pseudomonas putida [Xia 2018]
- 7.34 mM for 3-Cyanopyridine (pH 7.5, 30°C); Sinorhizobium meliloti [Sun 2016b]
- 72.8 mM for 3-Cyanopyridine (25°C, pH not specified in the publication, beta-subunit mutant enzyme M150C); Pseudomonas putida [Xia 2018]
- 78 mM for acrylonitrile (pH 7.0, 25°C); Monosiga brevicollis [Martinez 2017]
- 8 mM for Propionitrile (R312 strain); Brevibacterium sp. [Moreau 1993]
- 8.3 mM for n-butyronitrile (pH 7, 20ºC); Brevibacterium sp. [Nagasawa 1986]
- 8.7 mM for 4-cyanopyridine (soluble NHase, at 50°C); Aeribacillus pallidus [Chiyanzu 2010]
- 8.77 mM for Methacrylonitrile (pH 7, 30°C); Arthrobacter sp. [Asano 1982]
- 82 mM for acrylonitrile (recombinant NHase with modified start codon only); Nocardia sp. [Yu 2006]
- 85.3 mM for cyanoacetamide (pH 7.4, 35°C, mutant enzyme W72Y); Rhodococcus rhodochrous [Cheng 2018b]
- 86 mM for acrylonitrile (wild type NHase); Nocardia sp. [Yu 2006]
- 88.2 mM for cyanoacetamide (pH 7.4, 35°C, mutant enzyme Y68T); Rhodococcus rhodochrous [Cheng 2018b]
- 9.3 mM for n-valeronitrile (pH 6.7, 0°C, recombinant mutant alphaY171F); Pseudomonas putida [Brodkin 2011]
- 9.5 mM for Methacrylonitrile (pH 7, 20ºC); Brevibacterium sp. [Nagasawa 1986]
- 9.9 mM for acrylonitrile (pH 7.6, 25°C, recombinant mutant alphaY114T); Pseudonocardia thermophila [Miyanaga 2004]
- 95 mM for acrylonitrile; Rhodococcus sp. [Wang 2007a]
- 99 mM for 3-Cyanopyridine (pH 65, temperature not specified in the publication, recombinant trimeric enzyme); Streptomyces rimosus [Nelp 2014]

kcat:
- 0.0000065 s-1 for Methacrylonitrile (mutant enzyme S113A, in 50 mM sodium phosphate, pH 7.5, at 22°C); Rhodococcus erythropolis [Yamanaka 2010]
- 0.000016 s-1 for Methacrylonitrile (wild type enzyme, in 50 mM sodium phosphate, pH 7.5, at 22°C); Rhodococcus erythropolis [Yamanaka 2010]
- 0.0035 s-1 for n-valeronitrile (pH 6.7, 0°C, recombinant mutant betaE56Q); Pseudomonas putida [Brodkin 2011]
- 0.0045 s-1 for n-valeronitrile (pH 6.7, 0°C, recombinant mutant alphaD164N); Pseudomonas putida [Brodkin 2011]
- 0.01 s-1 for n-valeronitrile (pH 6.7, 0°C, recombinant mutant alphaR170N); Pseudomonas putida [Brodkin 2011]
- 0.012 s-1 for n-valeronitrile (pH 6.7, 0°C, recombinant mutant betaH147N); Pseudomonas putida [Brodkin 2011]
- 0.02 s-1 for n-valeronitrile (pH 6.7, 0°C, recombinant mutant betaH71L); Pseudomonas putida [Brodkin 2011]
- 0.025 s-1 for n-valeronitrile (pH 6.7, 0°C, recombinant mutant betaH71N); Pseudomonas putida [Brodkin 2011]
- 0.027 s-1 for n-valeronitrile (pH 6.7, 0°C, recombinant mutant betaH71F); Pseudomonas putida [Brodkin 2011]
- 0.04 s-1 for n-valeronitrile (pH 6.7, 0°C, recombinant mutant betaY215F); Pseudomonas putida [Brodkin 2011]
- 0.0617 s-1 for n-valeronitrile (pH 6.7, 0°C, recombinant mutant alphaE168Q); Pseudomonas putida [Brodkin 2011]
- 0.217 s-1 for n-valeronitrile (pH 6.7, 0°C, recombinant mutant alphaY171F); Pseudomonas putida [Brodkin 2011]
- 0.327 s-1 for n-valeronitrile (pH 6.7, 0°C, recombinant wild-type enzyme); Pseudomonas putida [Brodkin 2011]
- 0.44 s-1 for Toyocamycin (pH 65, temperature not specified in the publication, recombinant monomeric alpha enzyme); Streptomyces rimosus [Nelp 2014]
- 0.74 s-1 for (R)-mandelonitrile (pH 7.4, 10°C, wild-type enzyme); Rhodococcus rhodochrous [Cheng 2018a]
- 0.99 s-1 for Butyronitrile (+/- 0.04, 10 mM HEPES, pH 7.5, 37°C); Rhodococcus sp. [Okamoto 2007]
- 1.04 s-1 for acetamiprid (pH 7.5, 30°C); Sinorhizobium meliloti [Sun 2016b]
- 1.2 s-1 for (S)-mandelonitrile (pH 7.4, 10°C, wild-type enzyme); Rhodococcus rhodochrous [Cheng 2018a]
- 1.4 s-1 for (S)-mandelonitrile (pH 7.4, 10°C, mutant enzyme F37H); Rhodococcus rhodochrous [Cheng 2018a]
- 10 s-1 for acrylonitrile (pH 7.0, 25°C, alpha-subunit mutant enzyme R157A); Comamonas testosteroni [Martinez 2015]
- 1000 s-1 for Methacrylonitrile (pH 7.6, 25°C, recombinant wild-type enzyme); Pseudonocardia thermophila [Miyanaga 2004]
- 1054.36 s-1 for 3-Cyanopyridine (pH 7.5, 30°C); Sinorhizobium meliloti [Sun 2016b]
- 107.7 s-1 for 4-cyanobenzamide (pH 7.4, 35°C, wild-type enzyme); Rhodococcus rhodochrous [Cheng 2018b]
- 1100 s-1 for acrylonitrile (pH 7.0, 25°C, wild-type enzyme); Comamonas testosteroni [Martinez 2015]
- 1112 s-1 for 3-Cyanopyridine (25°C, pH not specified in the publication, beta-subunit mutant enzyme T173Y); Pseudomonas putida [Xia 2018]
- 12.4 s-1 for acetonitrile; Bacillus sp. (in: Bacteria) [Pereira 1998]
- 120 s-1 for Methacrylonitrile (mutant betaR56K); Rhodococcus sp. [Takarada 2006]
- 123 s-1 for Benzonitrile (pH 7.6, 25°C, recombinant wild-type enzyme); Pseudonocardia thermophila [Miyanaga 2004]
- 130 s-1 for acrylonitrile (pH 7.0, 25°C); Monosiga brevicollis [Martinez 2017]
- 13000 s-1 for Methacrylonitrile (mutant alphaQ90E); Rhodococcus sp. [Takarada 2006]
- 131 s-1 for 3-Cyanopyridine (pH 7.6, 25°C, recombinant wild-type enzyme); Pseudonocardia thermophila [Miyanaga 2004]
- 131.36 s-1 for thiacloprid (pH 7.5, 30°C); Sinorhizobium meliloti [Sun 2016b]
- 132 s-1 for acrylonitrile (pH 7.0, 25°C, alpha-subunit mutant enzyme H80A/H81A); Comamonas testosteroni [Martinez 2015]
- 132 s-1 for Benzonitrile (pH 7.6, 25°C, recombinant mutant alphaT109S); Pseudonocardia thermophila [Miyanaga 2004]
- 14.1 s-1 for Methacrylonitrile (pH 7.6, 25°C, recombinant mutant betaY68F); Pseudonocardia thermophila [Miyanaga 2004]
- 145.6 s-1 for 2-cyanobenzamide (pH 7.4, 35°C, wild-type enzyme); Rhodococcus rhodochrous [Cheng 2018b]
- 1489.82 s-1 for Benzonitrile (pH 7.5, 30°C); Sinorhizobium meliloti [Sun 2016b]
- 15.2 s-1 for acrylonitrile (pH 7.6, 25°C, recombinant mutant betaY68F); Pseudonocardia thermophila [Miyanaga 2004]
- 159 s-1 for Toyocamycin (pH 65, temperature not specified in the publication, recombinant trimeric enzyme); Streptomyces rimosus [Nelp 2014]
- 17.3 s-1 for 3-Cyanopyridine (EupergitC-immobilized NHase, at 50°C); Aeribacillus pallidus [Chiyanzu 2010]
- 19.6 s-1 for 5-cyanovaleramide (pH 7.4, 35°C, mutant enzyme Y68T); Rhodococcus rhodochrous [Cheng 2018b]
- 1910 s-1 for acrylonitrile (pH 7.6, 25°C, recombinant wild-type enzyme); Pseudonocardia thermophila [Miyanaga 2004]
- 2-8 s-1 for acrylonitrile (+/- 0.5, 10 mM HEPES, pH 7.5, 37°C); Rhodococcus sp. [Okamoto 2007]
- 2.6 s-1 for Propionitrile (+/- 0.2, 10 mM HEPES, pH 7.5, 37°C); Rhodococcus sp. [Okamoto 2007]
- 21.3 s-1 for 5-cyanovaleramide (pH 7.4, 35°C, mutant enzyme W72Y); Rhodococcus rhodochrous [Cheng 2018b]
- 220 s-1 for acrylonitrile (pH 7.0, 25°C, alpha-subunit mutant enzyme H80A); Comamonas testosteroni [Martinez 2015]
- 2600 s-1 for Methacrylonitrile (mutant alphaQ90N); Rhodococcus sp. [Takarada 2006]
- 30.7 s-1 for Propionitrile; Pseudomonas chlororaphis [Nagasawa 1987b]
- 32 s-1 for acrylonitrile (pH 7.0, 25°C, alpha-subunit mutant enzyme R157K); Comamonas testosteroni [Martinez 2015]
- 33 s-1 for Benzonitrile (pH 7.0, 25°C); Monosiga brevicollis [Martinez 2017]
- 33.9 s-1 for acrylonitrile (pH 7.6, 25°C, recombinant mutant alphaY114T); Pseudonocardia thermophila [Miyanaga 2004]
- 34.6 s-1 for Methacrylonitrile (pH 7.6, 25°C, recombinant mutant alphaY114T); Pseudonocardia thermophila [Miyanaga 2004]
- 35 s-1 for 3-Cyanopyridine (pH 65, temperature not specified in the publication, recombinant monomeric alpha enzyme); Streptomyces rimosus [Nelp 2014]
- 352.1 s-1 for 3-Cyanopyridine (wild-type, pH 7.4, 30°C); Caldalkalibacillus thermarum [Cheng 2021]
- 39.1 s-1 for cyanoacetamide (pH 7.4, 35°C, mutant enzyme Y68T); Rhodococcus rhodochrous [Cheng 2018b]
- 4.9 s-1 for Benzonitrile (pH 7.6, 25°C, recombinant mutant alphaY114T); Pseudonocardia thermophila [Miyanaga 2004]
- 41 s-1 for acetonitrile (+/- 0.9, 10 mM HEPES, pH 7.5, 37°C); Rhodococcus sp. [Okamoto 2007]
- 417.2 s-1 for cyanoacetamide (pH 7.4, 35°C, wild-type enzyme); Rhodococcus rhodochrous [Cheng 2018b]
- 42.8 s-1 for cyanoacetamide (pH 7.4, 35°C, mutant enzyme W72Y); Rhodococcus rhodochrous [Cheng 2018b]
- 426.68 s-1 for indole-3-acetonitrile (pH 7.5, 30°C); Sinorhizobium meliloti [Sun 2016b]
- 435.7 s-1 for 5-cyanovaleramide (pH 7.4, 35°C, wild-type enzyme); Rhodococcus rhodochrous [Cheng 2018b]
- 443.3 s-1 for 2-Cyanopyridine (soluble NHase, at 50°C); Aeribacillus pallidus [Chiyanzu 2010]
- 482 s-1 for Methacrylonitrile (pH 7.6, 25°C, recombinant mutant alphaT109S); Pseudonocardia thermophila [Miyanaga 2004]
- 55000 s-1 for Methacrylonitrile (wild type); Rhodococcus sp. [Takarada 2006]
- 59.05 s-1 for 4-cyanopyridine (soluble NHase, at 50°C); Aeribacillus pallidus [Chiyanzu 2010]
- 621 s-1 for acrylonitrile (pH 7.6, 25°C, recombinant mutant alphaT109S); Pseudonocardia thermophila [Miyanaga 2004]
- 629.6 s-1 for 3-Cyanopyridine (soluble NHase, at 50°C); Aeribacillus pallidus [Chiyanzu 2010]
- 7.4 s-1 for Benzonitrile (pH 7.6, 25°C, recombinant mutant betaY68F); Pseudonocardia thermophila [Miyanaga 2004]
- 720.6 s-1 for 3-Cyanopyridine (25°C, pH not specified in the publication, subunit-fused wild-type nitrile hydratase); Pseudomonas putida [Xia 2018]
- 76.3 s-1 for Valeronitrile; Bacillus sp. (in: Bacteria) [Pereira 1998]
- 77 s-1 for acrylonitrile (pH 7.0, 25°C, alpha-subunit mutant enzyme H81A); Comamonas testosteroni [Martinez 2015]
- 79 s-1 for 3-Cyanopyridine (pH 65, temperature not specified in the publication, recombinant trimeric enzyme); Streptomyces rimosus [Nelp 2014]
- 79 s-1 for acrylonitrile (pH 7.0, 25°C, alpha-subunit mutant enzyme H80W/H81W); Comamonas testosteroni [Martinez 2015]
- 833.2 s-1 for 3-Cyanopyridine (mutant L48H, pH 7.4, 30°C); Caldalkalibacillus thermarum [Cheng 2021]
- 8935.6 s-1 for 3-Cyanopyridine (25°C, pH not specified in the publication, beta-subunit mutant enzyme S189E); Pseudomonas putida [Xia 2018]
- 90 s-1 for 4-cyanopyridine (pH 7.6, 25°C, recombinant wild-type enzyme); Pseudonocardia thermophila [Miyanaga 2004]
- 922.3 s-1 for 3-Cyanopyridine (25°C, pH not specified in the publication, beta-subunit mutant enzyme M150C); Pseudomonas putida [Xia 2018]

kcat/KM:
- 0.0002 mM-1 s-1 for n-valeronitrile (pH 6.7, 0°C, recombinant mutant betaE56Q); Pseudomonas putida [Brodkin 2011]
- 0.00045 mM-1 s-1 for n-valeronitrile (pH 6.7, 0°C, recombinant mutant betaH147N); Pseudomonas putida [Brodkin 2011]
- 0.00121 mM-1 s-1 for n-valeronitrile (pH 6.7, 0°C, recombinant mutant betaH71F); Pseudomonas putida [Brodkin 2011]
- 0.00122 mM-1 s-1 for n-valeronitrile (pH 6.7, 0°C, recombinant mutant betaH71N); Pseudomonas putida [Brodkin 2011]
- 0.002 mM-1 s-1 for n-valeronitrile (pH 6.7, 0°C, recombinant mutant betaH71L); Pseudomonas putida [Brodkin 2011]
- 0.0025 mM-1 s-1 for n-valeronitrile (pH 6.7, 0°C, recombinant mutant alphaD164N); Pseudomonas putida [Brodkin 2011]
- 0.014 mM-1 s-1 for n-valeronitrile (pH 6.7, 0°C, recombinant mutant alphaE168Q); Pseudomonas putida [Brodkin 2011]
- 0.0152 mM-1 s-1 for n-valeronitrile (pH 6.7, 0°C, recombinant mutant betaY215F); Pseudomonas putida [Brodkin 2011]
- 0.0168 mM-1 s-1 for (R)-mandelonitrile (pH 7.4, 10°C, wild-type enzyme); Rhodococcus rhodochrous [Cheng 2018a]
- 0.023 mM-1 s-1 for n-valeronitrile (pH 6.7, 0°C, recombinant mutant alphaY171F); Pseudomonas putida [Brodkin 2011]
- 0.03 mM-1 s-1 for Toyocamycin (pH 65, temperature not specified in the publication, recombinant monomeric alpha enzyme); Streptomyces rimosus [Nelp 2014]
- 0.032 mM-1 s-1 for (S)-mandelonitrile (pH 7.4, 10°C, wild-type enzyme); Rhodococcus rhodochrous [Cheng 2018a]
- 0.032 mM-1 s-1 for 3-Cyanopyridine (pH 65, temperature not specified in the publication, recombinant monomeric alpha enzyme); Streptomyces rimosus [Nelp 2014]
- 0.032 mM-1 s-1 for n-valeronitrile (pH 6.7, 0°C, recombinant mutant alphaR170N); Pseudomonas putida [Brodkin 2011]
- 0.034 mM-1 s-1 for (S)-mandelonitrile (pH 7.4, 10°C, mutant enzyme F37H); Rhodococcus rhodochrous [Cheng 2018a]
- 0.05 mM-1 s-1 for n-valeronitrile (pH 6.7, 0°C, recombinant wild-type enzyme); Pseudomonas putida [Brodkin 2011]
- 0.2 mM-1 s-1 for 5-cyanovaleramide (pH 7.4, 35°C, mutant enzyme W72Y); Rhodococcus rhodochrous [Cheng 2018b]
- 0.2 mM-1 s-1 for 5-cyanovaleramide (pH 7.4, 35°C, mutant enzyme Y68T); Rhodococcus rhodochrous [Cheng 2018b]
- 0.26 mM-1 s-1 for acrylonitrile (pH 7.6, 25°C, recombinant mutant betaY68F); Pseudonocardia thermophila [Miyanaga 2004]
- 0.4 mM-1 s-1 for cyanoacetamide (pH 7.4, 35°C, mutant enzyme Y68T); Rhodococcus rhodochrous [Cheng 2018b]
- 0.5 mM-1 s-1 for cyanoacetamide (pH 7.4, 35°C, mutant enzyme W72Y); Rhodococcus rhodochrous [Cheng 2018b]
- 0.8 mM-1 s-1 for 3-Cyanopyridine (pH 65, temperature not specified in the publication, recombinant trimeric enzyme); Streptomyces rimosus [Nelp 2014]
- 1.7 mM-1 s-1 for acrylonitrile (pH 7.0, 25°C); Monosiga brevicollis [Martinez 2017]
- 1.8 mM-1 s-1 for Benzonitrile (pH 7.0, 25°C); Monosiga brevicollis [Martinez 2017]
- 10.6 mM-1 s-1 for thiacloprid (pH 7.5, 30°C); Sinorhizobium meliloti [Sun 2016b]
- 100.9 mM-1 s-1 for Benzonitrile (pH 7.5, 30°C); Sinorhizobium meliloti [Sun 2016b]
- 103 mM-1 s-1 for Methacrylonitrile (pH 7.6, 25°C, recombinant mutant alphaT109S); Pseudonocardia thermophila [Miyanaga 2004]
- 1090 mM-1 s-1 for 3-Cyanopyridine (pH 7.6, 25°C, recombinant wild-type enzyme); Pseudonocardia thermophila [Miyanaga 2004]
- 11.5 mM-1 s-1 for 3-Cyanopyridine (25°C, pH not specified in the publication, subunit-fused wild-type nitrile hydratase); Pseudomonas putida [Xia 2018]
- 1140 mM-1 s-1 for 4-cyanopyridine (pH 7.6, 25°C, recombinant wild-type enzyme); Pseudonocardia thermophila [Miyanaga 2004]
- 12.7 mM-1 s-1 for 3-Cyanopyridine (25°C, pH not specified in the publication, beta-subunit mutant enzyme M150C); Pseudomonas putida [Xia 2018]
- 1388.7 mM-1 s-1 for 3-Cyanopyridine (mutant L48H, pH 7.4, 30°C); Caldalkalibacillus thermarum [Cheng 2021]
- 146.43 mM-1 s-1 for 3-Cyanopyridine (pH 7.5, 30°C); Sinorhizobium meliloti [Sun 2016b]
- 15 mM-1 s-1 for Methacrylonitrile (pH 7.6, 25°C, recombinant mutant alphaY114T); Pseudonocardia thermophila [Miyanaga 2004]
- 17.1 mM-1 s-1 for 3-Cyanopyridine (25°C, pH not specified in the publication, beta-subunit mutant enzyme T173Y); Pseudomonas putida [Xia 2018]
- 20.2 mM-1 s-1 for cyanoacetamide (pH 7.4, 35°C, wild-type enzyme); Rhodococcus rhodochrous [Cheng 2018b]
- 2040 mM-1 s-1 for Methacrylonitrile (pH 7.6, 25°C, recombinant wild-type enzyme); Pseudonocardia thermophila [Miyanaga 2004]
- 23.8 mM-1 s-1 for indole-3-acetonitrile (pH 7.5, 30°C); Sinorhizobium meliloti [Sun 2016b]
- 25.8 mM-1 s-1 for 3-Cyanopyridine (25°C, pH not specified in the publication, beta-subunit mutant enzyme S189E); Pseudomonas putida [Xia 2018]
- 293.4 mM-1 s-1 for 3-Cyanopyridine (wild-type, pH 7.4, 30°C); Caldalkalibacillus thermarum [Cheng 2021]
- 3.4 mM-1 s-1 for acrylonitrile (pH 7.6, 25°C, recombinant mutant alphaY114T); Pseudonocardia thermophila [Miyanaga 2004]
- 32 mM-1 s-1 for Benzonitrile (pH 7.6, 25°C, recombinant mutant betaY68F); Pseudonocardia thermophila [Miyanaga 2004]
- 33 mM-1 s-1 for 5-cyanovaleramide (pH 7.4, 35°C, wild-type enzyme); Rhodococcus rhodochrous [Cheng 2018b]
- 45 mM-1 s-1 for Benzonitrile (pH 7.6, 25°C, recombinant mutant alphaY114T); Pseudonocardia thermophila [Miyanaga 2004]
- 46.8 mM-1 s-1 for 4-cyanobenzamide (pH 7.4, 35°C, wild-type enzyme); Rhodococcus rhodochrous [Cheng 2018b]
- 5.4 mM-1 s-1 for Methacrylonitrile (pH 7.6, 25°C, recombinant mutant betaY68F); Pseudonocardia thermophila [Miyanaga 2004]
- 5.8 mM-1 s-1 for acrylonitrile (pH 7.6, 25°C, recombinant mutant alphaT109S); Pseudonocardia thermophila [Miyanaga 2004]
- 5290 mM-1 s-1 for Benzonitrile (pH 7.6, 25°C, recombinant mutant alphaT109S); Pseudonocardia thermophila [Miyanaga 2004]
- 537 mM-1 s-1 for acrylonitrile (pH 7.6, 25°C, recombinant wild-type enzyme); Pseudonocardia thermophila [Miyanaga 2004]
- 5700 mM-1 s-1 for Toyocamycin (pH 65, temperature not specified in the publication, recombinant trimeric enzyme); Streptomyces rimosus [Nelp 2014]
- 58.2 mM-1 s-1 for 2-cyanobenzamide (pH 7.4, 35°C, wild-type enzyme); Rhodococcus rhodochrous [Cheng 2018b]
- 6150 mM-1 s-1 for Benzonitrile (pH 7.6, 25°C, recombinant wild-type enzyme); Pseudonocardia thermophila [Miyanaga 2004]
- 7.42 mM-1 s-1 for acetamiprid (pH 7.5, 30°C); Sinorhizobium meliloti [Sun 2016b]

References:
[Asano 1982] Asano, Y.; Fujishiro, K.; Tani, Y.; Yamada, H. Aliphatic nitrile hydratase from Arthrobacter sp. J-1. Purification and characterization (1982), Agric. Biol. Chem., 46, 1165-1174.
[Hjort 1990] Hjort, C.M.; Godtfredsen, S.E.; Emborg, C. Isolation and characterization of a nitrile hydratase from Rhodococcus sp. (1990), J. Chem. Technol. Biotechnol., 48, 217-226.
[Bui 1984] Bui, K.; Fradet, H.; Arnaud, A.; Galzy, P. A nitrile hydratase with a wide substrate spectrum produces by a Brevibacterium sp. (1984), J. Gen. Microbiol., 130, 89-93.
[Li 1992] Li, W.Z.; Zhang, Y.Q.; Yang, H.F. Formation and purification of nitrile hydratase from Corynebacterium pseudodiphteritium ZBB-41 (1992), Appl. Biochem. Biotechnol., 36, 171-181.
[Nagasawa 1986] Nagasawa, T.; Ryuno, K.; Yamada, H. Nitrile hydratase of Brevibacterium R312 -Purification and characterization- (1986), Biochem. Biophys. Res. Commun., 139, 1305-1312.
[Kaakeh 1991] Kaakeh, M.R.; Legras, J.L.; Duran, R.; Chion, Ch.K.N.C.K.; Arnaud, A.; Galzy, P. Purification and properties of the nitrile hydratase of a new strain of Rhodococcus sp. (1991), Zentralbl. Mikrobiol., 146, 89-98.
[Moreau 1993] Moreau, J.L.; Azza, S.; Arnaud, A.; Galzy, P. Purification and characterization of nitrile hydratase of a mutant strain of Brevibacterium sp. (1993), J. Basic Microbiol., 33, 323-329.
[Tani 1989] Tani, Y.; Kurihara, M.; Nishise, H. Characterization of nitrile hydratase and amidase, which are responsible for the conversion of dinitriles to mononitriles from Corynebacterium sp. (1989), Agric. Biol. Chem., 53, 3151-3158.
[Nagasawa 1991] Nagasawa, T.; Takeuchi, K.; Yamada, H. Characterization of a new cobalt-containing nitrile hydratase purified from urea-induced cells of Rhodococcus rhodochrous J1 (1991), Eur. J. Biochem., 196, 581-589.
[Nagasawa 1987b] Nagasawa, T.; Nanba, H.; Ryuno, K.; Takeuchi, K.; Yamada, H. Nitrile hydratase of Pseudomonas chlororaphis B23. Purification and characterization (1987), Eur. J. Biochem., 162, 691-698.
[Stevens 2003] Stevens, J.M.; Rao Saroja, N.; Jaouen, M.; Belghazi, M.; Schmitter, J-M.; Mansuy, D.; Artaud, I.; Sari, M-A. Chaperone-assisted expression, purification, and characterization of recombinant nitrile hydratase NI1 from Comamonas testosteroni (2003), Protein Expr. Purif., 29, 70-76.
[Kopf 1996] Kopf, M-A.; Bonnet, D.; Artaud, I.; Pétré, D.; Mansuy, D. Key role of alkanoic acids on the spectral properties, activity, and active-site stability of iron-containing nitrile hydratase from Brevibacterium R312 (1996), Eur. J. Biochem., 240, 239-244.
[Wieser 1998] Wieser, M.; Takeuchi, K.; Wada, Y.; Yamada, H.; Nagasawa, T. Low-molecular-mass nitrile hydratase from Rhodococcus rhodochrous J1: purification, substrate specificity and comparison with the analogous high-molecular-mass enzyme (1998), FEMS Microbiol. Lett., 169, 17-22.
[Payne 1997] Payne, M.S.; Wu, S.; Fallon, R.D.; Tudor, G.; Stieglitz, B.; Turner, I.M., Jr.; Nelson, M.J. A stereoselective cobalt-containing nitrile hydratase (1997), Biochemistry, 36, 5447-5454.
[Pereira 1998] Pereira, R.A.; Graham, D.; Rainey, F.A.; Cowan, D.A. A novel thermostable nitrile hydratase (1998), Extremophiles, 2, 347-357.
[Miyanaga 2004] Miyanaga, A.; Fushinobu, S.; Ito, K.; Shoun, H.; Wakagi, T. Mutational and structural analysis of cobalt-containing nitrile hydratase on substrate and metal binding (2004), Eur. J. Biochem., 271, 429-438.
[Cantarella 2004] Cantarella, M.; Cantarella, L.; Gallifuoco, A.; Frezzini, R.; Spera, A.; Alfani, F. A study in UF-membrane reactor on activity and stability of nitrile hydratase from Microbacterium imperiale CBS 498-74 resting cells for propionamide production (2004), J. Mol. Catal. B, 29, 105-113.
[Takarada 2006] Takarada, H.; Kawano, Y.; Hashimoto, K.; Nakayama, H.; Ueda, S.; Yohda, M.; Kamiya, N.; Dohmae, N.; Maeda, M.; Odaka, M. Mutational study on alphaGln90 of Fe-type nitrile hydratase from Rhodococcus sp. N771 (2006), Biosci. Biotechnol. Biochem., 70, 881-889.
[Wang 2007a] Wang, C.; Zhang, G.; Xu, X.; Li, C. Inducing expression and reaction characteristic of nitrile hydratase from Rhodococcus sp. SHZ-1 (2007), Chin. J. Chem. Engin., 15, 573-578.
[Agerbirk 2007] Agerbirk, N.; Olsen, C.E.; Topbjerg, H.B.; S?rensen, J.C. Host plant-dependent metabolism of 4-hydroxybenzylglucosinolate in Pieris rapae: substrate specificity and effects of genetic modification and plant nitrile hydratase (2007), Insect Biochem. Mol. Biol., 37, 1119-1130.
[Yu 2006] Yu, H.; Shi, Y.; Luo, H.; Tian, Z.; Zhu, Y.; Shen, Z. An over expression and high efficient mutation system of a cobalt-containing nitrile hydratase (2006), J. Mol. Catal. B, 43, 80-85.
[Okamoto 2007] Okamoto, S.; Eltis, L.D. Purification and characterization of a novel nitrile hydratase from Rhodococcus sp. RHA1 (2007), Mol. Microbiol., 65, 828-838.
[Prasad 2009] Prasad, S.; Raj, J.; Bhalla, T. Purification of a hyperactive nitrile hydratase from resting cells of Rhodococcus rhodochrous PA-34 (2009), Indian J. Microbiol., 49, 237-242.
[Yamanaka 2010] Yamanaka, Y.; Hashimoto, K.; Ohtaki, A.; Noguchi, K.; Yohda, M.; Odaka, M. Kinetic and structural studies on roles of the serine ligand and a strictly conserved tyrosine residue in nitrile hydratase (2010), J. Biol. Inorg. Chem., 15, 655-665.
[Chiyanzu 2010] Chiyanzu, I.; Cowan, D.; Burton, S. Immobilization of Geobacillus pallidus RAPc8 nitrile hydratase (NHase) reduces substrate inhibition and enhances thermostability (2010), J. Mol. Catal. B, 63, 109-115.
[Brodkin 2011] Brodkin, H.R.; Novak, W.R.; Milne, A.C.; DAquino, J.A.; Karabacak, N.M.; Goldberg, I.G.; Agar, J.N.; Payne, M.S.; Petsko, G.A.; Ondrechen, M.J.; Ringe, D. Evidence of the participation of remote residues in the catalytic activity of Co-type nitrile hydratase from Pseudomonas putida (2011), Biochemistry, 50, 4923-4935.
[Nelp 2014] Nelp, M.T.; Astashkin, A.V.; Breci, L.A.; McCarty, R.M.; Bandarian, V. The alpha subunit of nitrile hydratase is sufficient for catalytic activity and post-translational modification (2014), Biochemistry, 53, 3990-3994.
[Martinez 2017] Martinez, S.; Yang, X.; Bennett, B.; Holz, R.C. A cobalt-containing eukaryotic nitrile hydratase (2017), Biochim. Biophys. Acta, 1865, 107-112 .
[Cheng 2018a] Cheng, Z.; Peplowski, L.; Cui, W.; Xia, Y.; Liu, Z.; Zhang, J.; Kobayashi, M.; Zhou, Z. Identification of key residues modulating the stereoselectivity of nitrile hydratase toward rac-mandelonitrile by semi-rational engineering (2018), Biotechnol. Bioeng., 115, 524-535 .
[Guo 2015] Guo, F.; Wu, J.; Yang, L.; Xu, G. Overexpression of a nitrile hydratase from Klebsiella oxytoca KCTC 1686 in Escherichia coli and its biochemical characterization (2015), Biotechnol. Bioprocess Eng., 20, 995-1004 .
[Xia 2018] Xia, Y.; Cui, W.; Cheng, Z.; Peplowski, L.; Liu, Z.; Kobayashi, M.; Zhou, Z. Improving the thermostability and catalytic efficiency of the subunit-fused nitrile hydratase by semi-rational engineering (2018), ChemCatChem, 10, 1370-1375 .
[Cheng 2018b] Cheng, Z.; Cui, W.; Xia, Y.; Peplowski, L.; Kobayashi, M.; Zhou, Z. Modulation of nitrile hydratase regioselectivity towards dinitriles by tailoring the substrate binding pocket residues (2018), ChemCatChem, 10, 449-458 .
[Martinez 2015] Martinez, S.; Wu, R.; Krzywda, K.; Opalka, V.; Chan, H.; Liu, D.; Holz, R.C. Analyzing the catalytic role of active site residues in the Fe-type nitrile hydratase from Comamonas testosteroni Ni1 (2015), J. Biol. Inorg. Chem., 20, 885-894 .
[Sun 2016b] Sun, S.; Lu, T.; Yang, W.; Guo, J.; Rui, X.; Mao, S.; Zhou, L.; Dai, Y. Characterization of a versatile nitrile hydratase of the neonicotinoid thiacloprid-degrading bacterium Ensifer meliloti CGMCC 7333 (2016), RSC Adv., 6, 15501-15508 .
[Cheng 2021] Cheng, Z.; Jiang, S.; Zhou, Z. Substrate access tunnel engineering for improving the catalytic activity of a thermophilic nitrile hydratase toward pyridine and pyrazine nitriles (2021), Biochem. Biophys. Res. Commun., 575, 8-13.